Reaction: Acetyl-CoA + Butanoyl-CoA <-> Coenzyme A + 3-Oxohexanoyl-CoA (SABIO-RK)

Helianthus annuus: acetyl-CoA C-acyltransferase (EC 2.3.1.16).
  - Coenzyme A + 3-Oxohexanoyl-CoA => Acetyl-CoA + Butanoyl-CoA; recombinant; pH 8.9; concentration(Coenzyme A) 0.00024 M, Km(3-Oxohexanoyl-CoA) 7e-06 M